S-[(Z)-Phenylacetohydroximoyl]-L-glutathione (cpd23384) in ModelSEED biochemistry

formula C18H23N4O7S, charge -1, mass 440.0; SMILES [NH3+][C@@H](CCC(=O)N[C@@H](CS/C(Cc1ccccc1)=N\O)C(=O)NCC(=O)[O-])C(=O)[O-]; InChIKey DMZSTCRTOPLDAY-XUJJJAFJSA-M

Synonyms: (2S)-2-azaniumyl-5-{[(2R)-1-[(carboxylatomethyl)amino]-3-{[(1Z)-N-hydroxy-2-phenylethanimidoyl]sulfanyl}-1-oxopropan-2-yl]amino}-5-oxopentanoate; (Z)-1-(glutathion-S-yl)-N-hydroxy-2-phenylethan-1-imine; (Z)-1-(glutathione-S-yl)-2-phenylacetohydroximate; S-[(Z)-N-hydroxy(4-hydroxyphenyl)acetimidoyl]-L-glutathione; phenylacetohydroximoyl-glutathione

MetaCyc CPD-12384; ChEBI 136447

Formed in:
- GSH + 2-phenylacetonitrile oxide => H2O + S-[(Z)-Phenylacetohydroximoyl]-L-glutathione (rxn21809)
- O2 + GSH + N-Benzylformamide + Reduced flavin <=> 2 H2O + H+ + Flavin + S-[(Z)-Phenylacetohydroximoyl]-L-glutathione (rxn46004)
- O2 + GSH + (E)-Phenylacetaldoxime + reduced [NADPH--hemoprotein reductase] <=> 2 H2O + H+ + S-[(Z)-Phenylacetohydroximoyl]-L-glutathione + oxidized [NADPH--hemoprotein reductase] (rxn53278)
Consumed in:
- H2O + S-[(Z)-Phenylacetohydroximoyl]-L-glutathione <=> L-Glutamate + N-[(S-(Z)-phenylacetohydroximoyl)-L-cysteinyl]glycine (rxn21817)